MNXR195600: Trithionate Reductase

Reaction: thiosulfate (MNXM1094289) [side 1] + menaquinone-8 (MNXM1370054) [side 2] + H(+) (MNXM1) [side 1] + sulfite (MNXM726339) [side 1] = menaquinol-8 (MNXM1368770) [side 2] + trithionate (MNXM1871) [side 1]
Mass and charge balanced. Transport between compartments.

The same reaction in each source database:
- ModelSEED rxn30531 (Trithionate Reductase; TTONR1e): Trithionate [outside] + Menaquinol 8 [inside] = Sulfite [outside] + H2S2O3 [outside] + Menaquinone 8 [inside]
